# Pdss2, prenyl (decaprenyl) diphosphate synthase, subunit 2 (Rattus norvegicus)

Lipid-related gene in the LIPID MAPS Proteome Database (LMP013527). Gene ID 365592. UniProt Q5U2R1.

Map Location: 20q13
EC Number: 2.5.1.91
Catalytic Activity: (2E,6E)-farnesyl diphosphate + 7 isopentenyl diphosphate = 7 diphosphate + all-trans-decaprenyl diphosphate.
Function: Supplies decaprenyl diphosphate, the precursor for the side chain of the isoprenoid quinones ubiquinone-10
Pathway: Cofactor biosynthesis; ubiquinone biosynthesis.
Similarity: Belongs to the FPP/GGPP synthase family
Subcellular Location: Mitochondrion .
Subunit: Heterotetramer of 2 DPS1/TPRT and 2 DLP1 subunits
KEGG pathways: Terpenoid backbone biosynthesis
Reactome pathways: Metabolism; Metabolism of lipids and lipoproteins; Ubiquinol biosynthesis
GO function: trans-hexaprenyltranstransferase activity (IEA); trans-octaprenyltranstransferase activity (IEA)
GO process: isoprenoid biosynthetic process (IEA); protein heterotetramerization (IEA); regulation of body fluid levels (IEA); ubiquinone biosynthetic process (IEA)
GO component: mitochondrion (IEA)
Domains: Isoprenoid synthase domain; Polyprenyl synthetase; Polyprenyl synthetase-related